# HCN3
Organism: Homo sapiens

Complexes listed under this subunit:
HCN3 channel complex: HCN3 x4 [ComplexPortal, PDB; PMID 19555650, 22006928, 21358644, 38636662, 14755292, 25580535, 19181406, 21753018; PDB:8inz, PDB:8io0, PDB:8io3]